Borax induces osteogenesis by stimulating NaBC1 transporter via activation of BMP pathway
Borax induces osteogenesis by stimulating NaBC1 transporter via activation of BMP pathway. Patricia Rico, et al. Commun Biol. 2020;3:717. PMC7695834, F8

Description of molecular events occurring after simultaneous NaBC1/α5β1/αvβ3 and NaBC1/BMPR1A activation. FN stimulate FN-binding integrins while borax stimulates the NaBC1 transporter. NaBC1 co-localizes with FN-binding integrins and BMPR1A, thus cooperating and stimulating downstream pathways controlling MSCs fate. Note that this cooperation does not necessarily implies a physical interaction. Canonical BMPR1A activation concludes in Smad1 phosphorylation, inducing osteogenesis via OPN expression. After activation, both (NaBC1 and FN-binding integrins) receptors induce the formation of large focal adhesions, resulting in high intracellular tension that derive into nuclear stress and YAP translocation to the nucleus inducing osteogenesis. High mechanical tension activates ERK, which inhibits adipogenesis after phosphorylation.

Automatic matches of the figure's words to Homo sapiens gene names (unchecked): BMPR1A, SMAD5, SMAD1
